Zfp110 (MGI:MGI:1890378)
Organism: Mus musculus
Type: Gene Ontology causal activity model

Annotated activities:
- Zfp110 acts causally upstream of or within retinal cell apoptotic process [mutant phenotype: PMID 10545116]
- Zfp110 acts causally upstream of or within extrinsic apoptotic signaling pathway [mutant phenotype: PMID 10545116]
- Zfp110 has protein binding; input Zfp369 [physical interaction: PMID 11750124]